Pyridoxine 5'-phosphate biosynthesis in Xylella fastidiosa (strain Temecula1 / ATCC 700964)

Class: Cofactor biosynthesis

Sub-pathway: pyridoxine 5'-phosphate from D-erythrose 4-phosphate
Step 3 of 5: Phosphoserine aminotransferase, gene serC (PD_1358), UniProt Q87BU0, EC 2.6.1.52
  O-phospho-L-serine + 2-oxoglutarate = 3-phosphooxypyruvate + L-glutamate [RHEA:14329]
  4-(phosphooxy)-L-threonine + 2-oxoglutarate = (R)-3-hydroxy-2-oxo-4-phosphooxybutanoate + L-glutamate [RHEA:16573]
  Cofactors: pyridoxal 5'-phosphate
  Location: Cytoplasm
  Evidence for the pathway: by sequence model
Step 4 of 5: 4-hydroxythreonine-4-phosphate dehydrogenase, gene pdxA (PD_1834), UniProt Q87AJ1, EC 1.1.1.262
  4-(phosphooxy)-L-threonine + NAD(+) = 3-amino-2-oxopropyl phosphate + CO2 + NADH [RHEA:32275]
  Cofactors: Zn(2+), Mg(2+), Co(2+)
  Location: Cytoplasm
  Evidence for the pathway: by sequence model
Step 5 of 5: Pyridoxine 5'-phosphate synthase, gene pdxJ (PD_0040), UniProt Q87F88, EC 2.6.99.2
  3-amino-2-oxopropyl phosphate + 1-deoxy-D-xylulose 5-phosphate = pyridoxine 5'-phosphate + phosphate + 2 H2O + H(+) [RHEA:15265]
  Location: Cytoplasm
  Evidence for the pathway: by sequence model
